Evolution of CAR architectures for CAR‐T cells and CAR‐Ms
Harnessing chimeric antigen receptor macrophages against solid tumors. Mengru Wang, et al. Cancer Commun (Lond). 2025 Nov;45(11). PMC12629864, F2

Evolution of CAR architectures for CAR‐T cells and CAR‐Ms. (A) Progression of CAR‐T cells. First‐generation CARs contain only a CD3ζ signaling domain without costimulatory elements; second‐generation CARs include one costimulatory domain; third‐generation CARs integrate two costimulatory domains; fourth‐generation CARs are engineered to secrete immunomodulatory cytokines for TME modulation; and fifth‐generation CARs incorporate multiple strategies to optimize safety and efficacy, including JAK‐STAT pathway integration. (B) Progression of CAR‐Ms. First‐generation CARs consist of a single intracellular domain that triggers phagocytosis, such as CD3ζ, FcRγ, or Megf10; second‐generation CARs incorporate two intracellular domains: a phagocytosis‐related domain coupled with either a costimulatory domain, an additional phagocytic domain, or a cytokine inducer. Abbreviations: CAR, chimeric antigen receptor; CAR‐T, chimeric antigen receptor T cell; CAR‐M, chimeric antigen receptor macrophage; CD3ζ, CD3 zeta chain; FcRγ, Fc gamma receptor; IL‐2, interleukin 2; IL‐2Rβ, interleukin 2 receptor β; IL‐15, interleukin 15; JAK, Janus kinase; Megf10, multiple EGF‐like domains 10; scFv, single chain variable fragment; STAT3/5, signal transducer and activator of transcription 3/5

Candidate Homo sapiens genes, from OCR of the figure and alias matching: IL15, IL2RB, STAT3, SCFV, MEGF10, CD19
